Saquinavir
Homo sapiens, Comparative Toxicogenomics Database, MeSH D019258

Saquinavir results in decreased activity of protein:
- ABCB11 (PMID 20829430)
- CYP3A4 (PMID 15523003)

Saquinavir results in increased expression of protein:
- ATF6, HSPA5 (PMID 19147209)

Saquinavir affects the expression of mRNA:
- HLA-DOA, HLA-F (PMID 25811541)

Saquinavir binds to protein:
- ALB (PMID 15814459)

Saquinavir results in increased cleavage of protein:
- CASP9 (PMID 19147209)

Saquinavir results in increased expression of mRNA:
- CYP1A1 (PMID 9860486)

Interactions in context:
- ABCB1 protein affects the export of Saquinavir (PMID 15832500)
- ABCB1 protein results in increased export of Saquinavir (PMID 18535159)
- Saquinavir inhibits the reaction [ABCB11 protein results in increased transport of Taurocholic Acid] (PMID 24014644)
- ABCC1 protein results in increased export of Saquinavir (PMID 18535159)
- ABCC2 protein affects the export of Saquinavir (PMID 15832500)
- ABCC2 protein results in increased export of Saquinavir (PMID 18535159, 19952419)
- montelukast inhibits the reaction [ABCC2 protein results in increased export of Saquinavir] (PMID 19952419)
- verlukast inhibits the reaction [ABCC2 protein results in increased export of Saquinavir] (PMID 19952419)
- CYP3A4 protein results in increased metabolism of Saquinavir (PMID 11824416)
- Glutathione inhibits the reaction [Saquinavir results in decreased activity of CYP3A4 protein] (PMID 15523003)
- Saquinavir inhibits the reaction [Lipopolysaccharides results in increased expression of IL6 mRNA] (PMID 15388451)
- Saquinavir inhibits the reaction [INS protein results in increased import of Glucose] (PMID 11786383)
- NR1I2 gene promotes the reaction [Rifampin results in increased metabolism of Saquinavir] (PMID 18799805)
- SLCO1A2 protein affects the uptake of Saquinavir (PMID 15832500)
- SV2B gene SNP affects the susceptibility to Saquinavir (PMID 25622337)
- Saquinavir inhibits the reaction [Lipopolysaccharides results in increased secretion of TNF protein] (PMID 15388451)

Effects on cell and tissue processes:
- Saquinavir results in decreased adipose tissue development, in Mesoderm, Stem Cells (PMID 11937496)
- Saquinavir results in decreased androgen metabolic process, in Microsomes, Liver (PMID 26599973)
- [Saquinavir results in decreased androgen metabolic process] which results in decreased metabolism of Testosterone, in Microsomes, Liver (PMID 26599973)
- Saquinavir results in increased apoptotic process, in HT29 Cells (PMID 16152758)
- Saquinavir results in increased apoptotic process, in Ovary, Cell Line, Tumor (PMID 19147209)
- Saquinavir results in increased apoptotic process, in Cells, Cultured (PMID 20723214)
- Saquinavir results in increased autophagy, in Ovary, Cell Line, Tumor (PMID 19147209)
- Saquinavir affects carnitine transmembrane transport, in Placenta, Cell Line, Tumor (PMID 30735677)
- Saquinavir affects carnitine transmembrane transport, in Placenta, Microvilli, Cell Membrane (PMID 30735677)
- Saquinavir affects carnitine transmembrane transport, in Placenta, Chorionic Villi (PMID 30735677)
- [Saquinavir affects carnitine transmembrane transport] which results in decreased import of Carnitine, in Placenta, Cell Line, Tumor (PMID 30735677)
- [Saquinavir affects carnitine transmembrane transport] which results in decreased import of Carnitine, in Placenta, Microvilli, Cell Membrane (PMID 30735677)
- [Saquinavir affects carnitine transmembrane transport] which results in decreased import of Carnitine, in Placenta, Chorionic Villi (PMID 30735677)
- Saquinavir results in increased response to oxidative stress, in Ovary, Cell Line, Tumor (PMID 19147209)
- [Indinavir results in decreased xenobiotic metabolic process] which results in decreased metabolism of Saquinavir, in Microsomes, Liver (PMID 11824416)
- [Ketoconazole results in decreased xenobiotic metabolic process] which results in decreased metabolism of Saquinavir, in Microsomes, Liver (PMID 11824416)
- [Nelfinavir results in decreased xenobiotic metabolic process] which results in decreased metabolism of Saquinavir, in Microsomes, Liver (PMID 11824416)
- [Rifampin results in increased xenobiotic metabolic process] which results in increased metabolism of Saquinavir, in Microsomes, Liver (PMID 18799805)
- [Ritonavir results in decreased xenobiotic metabolic process] which results in decreased metabolism of Saquinavir, in Microsomes, Liver (PMID 11824416)
